Tri-allate: biotransformation pathway (enviPath, EAWAG-SOIL)

A full mass balanced laboratory aerobic degradation study was conducted at 20°C and 40% MWHC on NIven sandy loam. Three additional studies on differing soils were also performed at 20°C with a further study, also performed on the Niven sandy loam at 10°C. The pH of the four soils used ranged from 6.6 – 7.1 when measured in water. This is a smaller range than normally required according to the Annex II data requirements. Although tri-allate was stable to aqueous hydrolysis at pH 7 significant aqueous hydrolysis did occur at pH 9. In situations where degradation is expected to be pH dependent the RMS would expect such studies to cover a range of pH’s, including approximately pH 8. However hydrolysis would be expected to increase the rate of degradation in alkaline soils, and therefore the range of soils selected to study the rate of degradation may be considered conservative with respect to their pH. Overall the information submitted by the Notifier was considered acceptable by the RMS. Six metabolite peaks were observed in the full mass balance study conducted on Niven sandy loam. Though none of the metabolites were present at concentrations greater than 5% AR, one was identified as TCPSA. A seventh metabolite peak was observed in the additional non-mass balanced studies. Unextractable radioactivity, 14CO2, and organic volatiles (which were not characterized, but were assumed by the Notifier to be tri-allate due to its relatively high vapour pressure) all increasing during the 120 day experiment reaching maximum concentrations at 120 days of 25.29% AR, 21.24% AR and 16.17% AR respectively.